Bepridil
Canis lupus familiaris, Comparative Toxicogenomics Database, MeSH D015764

Effects on cell and tissue processes:
- Bepridil results in decreased regulation of blood pressure, in Blood Vessels (PMID 3500100)
- Bepridil results in decreased regulation of heart rate, in Cardiovascular System (PMID 6985297)
- Bepridil results in decreased regulation of heart rate, in Blood Vessels (PMID 3500100)
